Organism: Thiobacillus denitrificans (strain ATCC 25259 / T1)

Sub-pathway: menaquinol from 1,4-dihydroxy-2-naphthoate
Step 2 of 2: Ubiquinone/menaquinone biosynthesis C-methyltransferase UbiE, gene ubiE (Tbd_0215), UniProt Q3SM81, EC 2.1.1.163, 2.1.1.201
  a 2-demethylmenaquinol + S-adenosyl-L-methionine = a menaquinol + S-adenosyl-L-homocysteine + H(+) [RHEA:42640]
  a 2-methoxy-6-(all-trans-polyprenyl)benzene-1,4-diol + S-adenosyl-L-methionine = a 5-methoxy-2-methyl-3-(all-trans-polyprenyl)benzene-1,4-diol + S-adenosyl-L-homocysteine + H(+) [RHEA:28286]
  Function: Methyltransferase required for the conversion of demethylmenaquinol (DMKH2) to menaquinol (MKH2) and the conversion of 2-polyprenyl-6-methoxy-1,4-benzoquinol (DDMQH2) to 2-polyprenyl-3-methyl-6-methoxy-1,4-benzoquinol (DMQH2).
  Evidence for the pathway: by sequence model

Pathway: menaquinone biosynthesis (quinol/quinone metabolism) in Thiobacillus denitrificans (strain ATCC 25259 / T1).
